enabled by Bcas3 Mmus
Organism: Mus musculus
Type: Gene Ontology causal activity model

Activities:
1. GTPase activator activity, enabled by Bcas3 [direct assay: PMID 22300583]
   input: Cdc42 [PMID 22300583]

Gene products: Bcas3, Cdc42